miRNA regulation of DNA damage response
Homo sapiens pathway, WikiPathways WP1530
Classified as: microRNA pathway; DNA repair pathway

This is the first of two pathways which deals with the DNA damage response. It comprises two central gene products (ATM and ATR) influenced by different sources of DNA damage (in blue). The two central genes can both be divides into their most important genes. For the ATM pathway these are TP53 and CHEK2, while CHEK1 is most important for the ATR pathway.
The goal of this first pathway is to provide an overview of the most important gene products, processes and changes in cell condition elicited by the DNA damage response while keeping it clear and understandable.
Also some microRNAs are implemented to visualize the possible effects they can induce. By doing so a better understanding of the role microRNA play in the DNA damage response might arise.

All processes take place in the cytoplasm, except when mentioned differently.

Proteins on this pathway have targeted assays available via the CPTAC Assay Portal.

Steps of the pathway:
- Endogenous: Collapsed replication forks Single stranded DNA replication breaks Free radicals (ROS) leads to Double-strand breaks (PMID 15668327)
- Double-strand breaks leads to Bulky DNA lesion
- Double-strand breaks leads to Chromatin alteration
- Double-strand breaks leads to ATR
- Bulky DNA lesion leads to Blocked replication (PMID 15343279)
- Bulky DNA lesion leads to Blocked transcription (PMID 15343279)
- Blocked replication leads to ATR (PMID 15343279)
- ATR leads to BRCA1
- ATR leads to H2AFX (H2AX)
- ATR leads to CHEK1
- BRCA1 leads to DNA repair (dashed line)
- H2AFX (H2AX) leads to DNA repair (dashed line)
- CHEK1 inhibits TLK2:TLK1 complex
- CHEK1 leads to ABL1 (PMID 18004398, 17568790, 16805667, 17943134, 15688066, 17128209, 17380161, 17768402)
- CHEK1 inhibits CDC25C
- CHEK1 inhibits CDC25A (PMID 17568790, 16921403, 15339658, 17060944, 15545627)
- TLK2:TLK1 complex leads to Chromatin remodelling (dashed line)
- ABL1 leads to RAD52 (PMID 18004398, 17568790, 16805667, 17943134, 15688066, 17128209, 17380161, 17768402)
- ABL1 leads to RAD51 (PMID 18004398, 17568790, 16805667, 17943134, 15688066, 17128209, 17380161, 17768402)
- RAD52 leads to DNA repair (PMID 18004398, 17568790, 16805667, 17943134, 15688066, 17128209, 17380161, 17768402)
- RAD51 leads to DNA repair (PMID 18004398, 17568790, 16805667, 17943134, 15688066, 17128209, 17380161, 17768402)
- CDC25C leads to G2/M Checkpoint (dashed line)
- CDC25A leads to CCND3:CCND1:CCND2:CDK5:CDK6:CDK4 complex
- CCND3:CCND1:CCND2:CDK5:CDK6:CDK4 complex inhibits CDK2:CCNE2:CCNE1 complex
- Blocked transcription leads to ATR (PMID 15343279)
- Chromatin alteration leads to ATM
- ATM <-> NBN:RAD50:MRE11 complex
- ATM leads to TP53 (PMID 14993903)
- ATM leads to BRCA1
- ATM leads to H2AFX (H2AX)
- ATM leads to FANCD2
- ATM leads to CHEK2 (PMID 14993903)
- ATM leads to CREB1
- ATM leads to SMC1A
- TP53 leads to TP53AIP1:PMAIP1:BAX:BBC3 complex
- TP53 leads to PIDD (PIDD1):FAS:TNFRSF10B complex
- TP53 leads to GADD45B:GADD45A:GADD45G:DDB2:SESN1:RRM2B complex
- TP53 leads to hsa-mir-143/145
- TP53 leads to hsa-mir-34b/34c
- TP53 leads to SFN
- TP53 leads to DNA damage ATM dependent (dashed line)
- TP53 leads to CDKN1A
- TP53 inhibits AKT1
- TP53 leads to miR-143/145 polycistron (PMID 19202062)
- TP53 inhibits CCNB2:CCNB3:CCNB1 complex
- TP53 leads to GADD45G:GADD45B:GADD45A complex
- TP53 inhibits CDK1
- TP53AIP1:PMAIP1:BAX:BBC3 complex leads to CYCS (PMID 15719025)
- CYCS leads to CASP9 (PMID 15719025, 14634621)
- CASP9 leads to CASP3 (PMID 15719025, 14634621)
- CASP3 leads to [Apoptosis] (dashed line; PMID 15719025, 14634621)
- PIDD (PIDD1):FAS:TNFRSF10B complex leads to CASP8 (PMID 15719025)
- CASP8 leads to BID (PMID 15719025, 14634621)
- CASP8 leads to CASP3 (PMID 15719025)
- BID leads to CYCS (PMID 14634621)
- GADD45B:GADD45A:GADD45G:DDB2:SESN1:RRM2B complex leads to DNA repair and damage prevention (dashed line)
- SFN inhibits G2/M transition (PMID 19111245)
- G2/M transition leads to Cell-cycle progression (dashed line; PMID 19111245)
- CDKN1A inhibits CDK1
- CDKN1A inhibits CDK2:CCNE2:CCNE1 complex
- CDK1 inhibits G2/M checkpoint (dashed line)
- CCNB2:CCNB3:CCNB1 complex leads to CDK1
- GADD45G:GADD45B:GADD45A complex inhibits CDK1
- FANCD2 inhibits [Cell Cycle] (dashed line)
- CHEK2 leads to PML
- CHEK2 inhibits CDC25C
- CHEK2 leads to CDC25A (inhibited by c-Myc; PMID 19111245)
- CHEK2 leads to E2F1
- E2F1 leads to MIR17/92a-1 (MIR17HG) (PMID 17135268)
- E2F1 leads to hsa-miR-449c/449a (CDC20B) (PMID 19833767)
- E2F1 leads to hsa-mir-15b/16-2
- E2F1 leads to hsa-miR-106b/25 (MCM7) (PMID 19034270)
- E2F1 leads to G1/S transition (PMID 19111245)
- G1/S transition leads to Cell-cycle progression (dashed line; PMID 19111245)
- CREB1 leads to Cell survival (dashed line)
- SMC1A inhibits [Cell Cycle] (dashed line)
- Exogenous: Cigarette Smoke Caffeine Radiation (UV) Clastogenes Hypoxia Genotoxic drugs leads to DNA adduct
- Exogenous: Cigarette Smoke Caffeine Radiation (UV) Clastogenes Hypoxia Genotoxic drugs leads to Double-strand breaks (PMID 15668327)
- DNA adduct leads to Double-strand breaks
- Specialized: Somatic hypermutaion V(D)J recombination Class switching leads to Double-strand breaks (PMID 15668327)
- APAF1 leads to CASP9 (PMID 15719025, 14634621)
- Replication stress leads to ATR (promoted by ATRIP, RPA2)
- Alkylating agents leads to ATM
- Alkylating agents leads to ATR
- hsa-mir-421 (MIR421) leads to ATM (PMID 20080624)
- 7-hydroxystaurosporine inhibits CHEK1
- (hsa-mir-222 (MIR222), hsa-mir-181a (MIR181A1), hsa-mir-221 (MIR221)) leads to CDKN1B (PMID 18521080, 17569667)
- (hsa-mir-222 (MIR222), hsa-mir-181a (MIR181A1), hsa-mir-221 (MIR221)) leads to CDKN1B (PMID 19273599)
- (hsa-mir-222 (MIR222), hsa-mir-181a (MIR181A1), hsa-mir-221 (MIR221)) leads to CDKN1B (PMID 17569667)
- CDKN1B leads to SFN (PMID 19111245)
- Caffeine inhibits ATM (PMID 18004398, 17568790, 16805667, 17943134, 15688066, 17128209, 17380161, 17768402)
- Caffeine inhibits ATR (PMID 18004398, 17568790, 16805667, 17943134, 15688066, 17128209, 17380161, 17768402)
- ROS leads to TP53
- hsa-mir-122 (MIR3591) leads to CCNG1 (PMID 19120703)
- CCNG1 leads to MDM2 (PMID 15077171)
- MDM2 inhibits TP53 (PMID 14730303)
- ROS inhibits Estradiol (PMID 19111245)
- Estradiol leads to CDKN1B
- Estradiol leads to c-Myc (PMID 19111245)
- Estradiol leads to CCND3:CCND1:CCND2:CDK5:CDK6:CDK4 complex (PMID 19111245)
- c-Myc inhibits MIR29b-1/29a
- c-Myc inhibits MIR15a/16-1
- c-Myc inhibits hsa-let-7a-1/7d RNA
- c-Myc leads to MIR17/92a-1 (MIR17HG) (PMID 15944709)
- c-Myc inhibits MIR195/497
- c-Myc inhibits hsa-miR-449c/449a (CDC20B)
- MIR17 leads to CDKN1A (PMID 18212054)
- hsa-mir-106b (MIR106B) leads to CDKN1A (PMID 20406979)
- PRKDC inhibits CHEK2
- hsa-mir-24-1 (MIR24-1) leads to H2AFX (H2AX) (PMID 19377482)
- RAD1:HUS1 (HUS1B):RAD9A complex leads to CHEK1
- hsa-mir-210 (MIR210) leads to RAD52 (PMID 19141645)
- hsa-mir-373 (MIR373) leads to RAD52 (PMID 19141645)
- hsa-mir-203 (MIR203A) leads to ABL1 (PMID 18538733)
- hsa-mir-34b (MIR34B) leads to CREB1 (PMID 19258499)
- MIR145 leads to c-Myc (PMID 19202062)
- RAD17:RFC (RFC1) complex leads to CHEK1
- RB1:E2F1 complex leads to RB1 (PMID 19111245)
- RB1:E2F1 complex leads to E2F1 (promoted by CDK2:CCNE2:CCNE1 complex; PMID 19111245)
- RB1:E2F1 complex leads to [Senescence] (dashed line)
- hsa-mir-449a (MIR449A) leads to CDC25A (PMID 19833767)
- hsa-mir-449b (MIR449B) leads to CDC25A (PMID 19833767)
- hsa-mir-16 (MIR16-1) leads to CCNE1 (PMID 18701644)
- hsa-mir-16 (MIR16-1) leads to CCND1 (PMID 18701644)
- CCND1 leads to MIR17/92a-1 (MIR17HG)
- MIR15A leads to CDC25A (PMID 18949056)
- MIR195 leads to CCND1 (PMID 18701644)
- hsa-mir-21 (MIR21) leads to CDC25A (PMID 19826040)
- MIR424 leads to CCND1 (PMID 18701644)
- hsa-mir-16 (MIR16-1) leads to CDC25A (PMID 19536137)
- hsa-mir-16 (MIR16-1) leads to CCND3 (PMID 18701644)
- MIR330 leads to E2F1 (PMID 19597470)
- MIR223 leads to E2F1 (PMID 20029046)
- MIR17 leads to E2F1 (PMID 15944709)
- MIR20A leads to E2F1 (PMID 15944709, 17135249)
- hsa-mir-449a (MIR449A) leads to CDK6 (PMID 19833767)
- MIR29A leads to CDK6 (PMID 20086245)
- MIR29B1 leads to CDK6 (PMID 20086245)
- MIR29c leads to CDK6 (PMID 20086245)

Gene products (99): MIR29B1, RAD51, APAF1, CCNB2, RAD52, RB1, GADD45B, CDKN1A, ABL1, ATR, MIR223, MIR222, CDK2, CCND3, GADD45A, CDKN1B, RAD17, RFC1, CHEK1, PIDD1, TP53AIP1, CCND1, BID, CASP9, GADD45G, MIR21, MIR29A, CCND2, PML, MIR424, NBN, CHEK2, FANCD2, CDK5, MIR449A, TLK2, MIR3591, TLK1, MIR373, SFN, MIR15A, BRCA1, DDB2, PMAIP1, RPA2, MIR17, MDM2, FAS, MIR16-1, MIR181A1, AKT1, CCNE2, MIR17HG, RAD1, MIR330, MIR221, PRKDC, CASP8, CCNG1, BAX, CASP3, CDK6, ATM, SESN1, E2F1, CDK4, SMC1A, CYCS, MIR20A, TP53, MIR145, HUS1B, MIR449B, CCNE1, CCNB3, BBC3, RAD50, MYC, MCM7, RRM2B, MIR210, MIR421, MIR195, CDK1, CDC20B, CREB1, MRE11, CDC25C, ATRIP, RAD9A, TNFRSF10B, H2AX, MIR34B, MIR24-1, CCNB1, MIR203A, MIR29C, MIR106B, CDC25A

Small molecules: Alkylating agents (CHEBI:22333), Estradiol (CHEBI:16469), Caffeine (Chemspider 2424), 7-hydroxystaurosporine (Chemspider 65225)

Linked pathways: Apoptosis; Cell Cycle; Senescence
Diagram labels: Caption:; microRNA; Text; DNA damage source; Change in the Cell condition; Activation; Inhibition; Different pathway; Gene product; Metabolite; Cell membrane; Mitochondrial membrane; miR polycistron; Pathway Link
Literature for components:
- AKT1: PMID 28339062
References:
- Boutros R et al. (2007) CDC25 phosphatases in cancer cells: key players? Good targets? Nat Rev Cancer. PMID 17568790
- Lee KH et al. (2009) MicroRNA-330 acts as tumor suppressor and induces apoptosis of prostate cancer cells through E2F1-mediated suppression of Akt phosphorylation. Oncogene. PMID 19597470
- Kong YW et al. (2008) The mechanism of micro-RNA-mediated translation repression is determined by the promoter of the target gene. Proc Natl Acad Sci U S A. PMID 18579786
- Gil J et al. (2006) Regulation of the INK4b-ARF-INK4a tumour suppressor locus: all for one or one for all. Nat Rev Mol Cell Biol. PMID 16921403
- Ljungman M et al. (2004) Transcription - guarding the genome by sensing DNA damage. Nat Rev Cancer. PMID 15343279
- Sengupta S et al. (2005) p53: traffic cop at the crossroads of DNA repair and recombination. Nat Rev Mol Cell Biol. PMID 15688066
- Sherr CJ et al. (2004) Living with or without cyclins and cyclin-dependent kinases. Genes Dev. PMID 15545627
- Coller HA et al. (2007) "Myc'ed messages": myc induces transcription of E2F1 while inhibiting its translation via a microRNA polycistron. PLoS Genet. PMID 17784791
- Lal A et al. (2009) miR-24-mediated downregulation of H2AX suppresses DNA repair in terminally differentiated blood cells. Nat Struct Mol Biol. PMID 19377482
- Brosh R et al. (2008) p53-Repressed miRNAs are involved with E2F in a feed-forward loop promoting proliferation. Mol Syst Biol. PMID 19034270
- Sachdeva M et al. (2009) p53 represses c-Myc through induction of the tumor suppressor miR-145. Proc Natl Acad Sci U S A. PMID 19202062
- Pagano M et al. (2004) Wagging the dogma; tissue-specific cell cycle control in the mouse embryo. Cell. PMID 15339658
- Lahav G et al. (2004) Dynamics of the p53-Mdm2 feedback loop in individual cells. Nat Genet. PMID 14730303
- Cuesta R et al. (2009) miR-181a regulates cap-dependent translation of p27(kip1) mRNA in myeloid cells. Mol Cell Biol. PMID 19273599
- Strasser A (2005) The role of BH3-only proteins in the immune system. Nat Rev Immunol. PMID 15719025
- Pothof J et al. (2009) MicroRNA-mediated gene silencing modulates the UV-induced DNA-damage response. EMBO J. PMID 19536137
- O'Donnell KA et al. (2005) c-Myc-regulated microRNAs modulate E2F1 expression. Nature. PMID 15944709
- Fornari F et al. (2008) MiR-221 controls CDKN1C/p57 and CDKN1B/p27 expression in human hepatocellular carcinoma. Oncogene. PMID 18521080
- Vousden KH et al. (2007) p53 in health and disease. Nat Rev Mol Cell Biol. PMID 17380161
- Wang P et al. (2009) microRNA-21 negatively regulates Cdc25A and cell cycle progression in colon cancer cells. Cancer Res. PMID 19826040
- Woods K et al. (2007) Direct regulation of an oncogenic micro-RNA cluster by E2F transcription factors. J Biol Chem. PMID 17135268
- Ohtsuka T et al. (2004) The negative role of cyclin G in ATM-dependent p53 activation. Oncogene. PMID 15077171
- Liu Q et al. (2008) miR-16 family induces cell cycle arrest by regulating multiple cell cycle genes. Nucleic Acids Res. PMID 18701644
- Zhou BB et al. (2004) Targeting the checkpoint kinases: chemosensitization versus chemoprotection. Nat Rev Cancer. PMID 14993903
- Chargari C et al. (2009) Concurrent hormone and radiation therapy in patients with breast cancer: what is the rationale? Lancet Oncol. PMID 19111245
- Zhao JJ et al. (2010) microRNA expression profile and identification of miR-29 as a prognostic marker and pathogenetic factor by targeting CDK6 in mantle cell lymphoma. Blood. PMID 20086245
- Pulikkan JA et al. (2010) Cell-cycle regulator E2F1 and microRNA-223 comprise an autoregulatory negative feedback loop in acute myeloid leukemia. Blood. PMID 20029046
- Gong H et al. (2017) Current Issue Forthcoming Issue Special Issues Most Read Most Cited (Dimensions) Most Cited (CrossRef) Social Media Archive Information Online Submission Information for Authors Language Editing Information for Reviewers Editorial Policies Editorial Academy Join Editorial Academy Aims and Scope Abstracting and Indexing Bibliographic Information Information for Librarians Information for Advertisers Reprints and permissions Contact the Editor General Information About Spandidos Conferences Job Opportunities Contact Terms and Conditions p53/microRNA-374b/AKT1 regulates colorectal cancer cell apoptosis in response to DNA damage https://doi.org/10.3892/ijo.2017.3922. PMID 28339062
- Wong P et al. (2010) The miR-17-92 microRNA polycistron regulates MLL leukemia stem cell potential by modulating p21 expression. Cancer Res. PMID 20406979
- Hu H et al. (2010) ATM is down-regulated by N-Myc-regulated microRNA-421. Proc Natl Acad Sci U S A. PMID 20080624
- Antoni L et al. (2007) CHK2 kinase: cancer susceptibility and cancer therapy - two sides of the same coin? Nat Rev Cancer. PMID 18004398
- Sylvestre Y et al. (2007) An E2F/miR-20a autoregulatory feedback loop. J Biol Chem. PMID 17135249
- Yang X et al. (2009) miR-449a and miR-449b are direct transcriptional targets of E2F1 and negatively regulate pRb-E2F1 activity through a feedback loop by targeting CDK6 and CDC25A. Genes Dev. PMID 19833767
- Cannell IG et al. (2010) p38 MAPK/MK2-mediated induction of miR-34c following DNA damage prevents Myc-dependent DNA replication. Proc Natl Acad Sci U S A. PMID 20212154
- Galardi S et al. (2007) miR-221 and miR-222 expression affects the proliferation potential of human prostate carcinoma cell lines by targeting p27Kip1. J Biol Chem. PMID 17569667
- Harrison JC et al. (2006) Surviving the breakup: the DNA damage checkpoint. Annu Rev Genet. PMID 16805667
- Sparmann A et al. (2006) Polycomb silencers control cell fate, development and cancer. Nat Rev Cancer. PMID 17060944
- Pigazzi M et al. (2009) miR-34b targets cyclic AMP-responsive element binding protein in acute myeloid leukemia. Cancer Res. PMID 19258499
- Wang W (2007) Emergence of a DNA-damage response network consisting of Fanconi anaemia and BRCA proteins. Nat Rev Genet. PMID 17768402
- Reshmi SC et al. (2005) Chromosomal instability in oral cancer cells. J Dent Res. PMID 15668327
- Lâˆڑأ‰آ¬أکâˆڑأ‡آ¬أ¸âˆڑأ‡آ¬خ©âˆڑأ‰آ¬أکâˆڑأ‡آ¬أ¸âˆڑأ‡آ¬خ©âˆڑأ‰آ¬أ©âˆڑأ‡آ¬آ©brich M et al. (2007) The impact of a negligent G2/M checkpoint on genomic instability and cancer induction. Nat Rev Cancer. PMID 17943134
- Crosby ME et al. (2009) MicroRNA regulation of DNA repair gene expression in hypoxic stress. Cancer Res. PMID 19141645
- Toledo F et al. (2006) Regulating the p53 pathway: in vitro hypotheses, in vivo veritas. Nat Rev Cancer. PMID 17128209
- Gramantieri L et al. (2008) MicroRNA involvement in hepatocellular carcinoma. J Cell Mol Med. PMID 19120703
- Bueno MJ et al. (2008) Genetic and epigenetic silencing of microRNA-203 enhances ABL1 and BCR-ABL1 oncogene expression. Cancer Cell. PMID 18538733
- Sampson VB et al. (2007) MicroRNA let-7a down-regulates MYC and reverts MYC-induced growth in Burkitt lymphoma cells. Cancer Res. PMID 17942906
- Cory S et al. (2003) The Bcl-2 family: roles in cell survival and oncogenesis. Oncogene. PMID 14634621
- Lee SO et al. (2008) MicroRNA15a modulates expression of the cell-cycle regulator Cdc25A and affects hepatic cystogenesis in a rat model of polycystic kidney disease. J Clin Invest. PMID 18949056
- . PMID 18212054